Text mining of the figure suggests these Homo sapiens genes: ADCY2, ADCY3, ADCY5, ADCY6, ADCY1, SOD1, SOD2, KEAP1, SIRT3, ADCY9, ADCY10, TNF, SOD3, ADCY8, ADCY7, ADCY4

Caption: Proposed mechanism of action of the phytochemical compounds of tucum-do-cerrado in the prevention of aging, by the upregulation SIRT1-Nrf2 pathway, attenuating oxidative stress and inflammation, in the liver. Tucum-do-cerrado is a source of phytochemical compounds, which might enter the cells and act directly as anti-inflammatory molecules and/or reducing agents, promoting the upregulation of the longevity protein SIRT1. The upregulation of SIRT1 may causes the deacetylation of Nrf2, making it stable and active. Nrf2 migrates to the nucleus and induces antioxidant enzymes and its own transcription, rising the cell antioxidant capacity. Then, by reduction of the ROS generation, the oxidative damages to protein and lipids are lowered and the inflammatory response is attenuated. The effect of tucum-do-cerrado in SIRT3 remains to be elucidated. Ac: acetylation; IL-6: interleukin-6; Keap1: Kelch-like ECH-associated protein 1; MDA: malondialdehyde; Nqo1: NAD(P)H dehydrogenase quinone 1; Nrf2: nuclear factor erythroid 2-related factor 2; ROS: reactive oxygen species; SIRT1: sirtuin 1; SIRT3: sirtuin 3; SOD: superoxide dismutase; TNF-α: tumor necrosis alpha.
Paper: Tucum-do-Cerrado (Bactris setosa Mart.) May Promote Anti-Aging Effect by Upregulating SIRT1-Nrf2 Pathway and Attenuating Oxidative Stress and Inflammation. Marcela de Sá Barreto da Cunha, et al. Nutrients. 2017 Nov;9(11):1243. PMC5707715, F7
Pathway figure: Action of the phytochemical compounds of tucum-do-cerrado in the prevention of aging, by the upregulation SIRT1-Nrf2 pathway, attenuating oxidative stress and inflammation, in the liver
